AMP biosynthesis via salvage pathway in Parafrankia sp. (strain EAN1pec)

Class: Purine metabolism

Sub-pathway: AMP from adenine
Step 1 of 1: Adenine phosphoribosyltransferase, gene apt (Franean1_5140), UniProt A8KZE2, EC 2.4.2.7
  AMP + diphosphate = 5-phospho-alpha-D-ribose 1-diphosphate + adenine [RHEA:16609]
  Location: Cytoplasm
  Evidence for the pathway: by sequence model
